Associated intracellular cascades to physiopathology of vascular remodeling
Pathophysiology of Vascular Remodeling in Hypertension. Nicolás F. Renna, et al. Int J Hypertens. 2013;2013:808353. PMC3736482, Figure 3

Associated intracellular cascades to physiopathology of vascular remodeling. In FFHR experimental model, the route associated with the satellite receptor and the IGFR subunit associated with NAD(P)H oxidase are the most important pathophysiological mechanisms. Also, the oxidative stress pathway stimulated by angiotensin activates redox-sensitive inflammatory molecules such as AP-1 and NF-κB, which amplify vascular inflammatory response.

Text mining of the figure suggests these Homo sapiens genes: EGFR, SRC, JAK2, IGF1, VCAM1, ICAM1
